Relations of Homo sapiens PKM in Comparative Toxicogenomics Database, through Pathway Commons
Pathway Commons computed the links between genes from records about chemicals. Many just mean that two genes share a chemical or a treatment in the cited papers.

PKM catalyses a step that precedes the step catalysed by A2M [PMID 22574221, 25720493]; AGT [PMID 16003179, 18482975]; AQP9 [PMID 9733774, 22574221, 28798983]; CBS [PMID 22574221, 33180827]; FAM66C [PMID 22574221, 34418280]; GSR [PMID 1901343, 22574221]; INS [PMID 22574221, 25720493]; KCND2 [PMID 22574221, 34418280]; LDHB [PMID 1854723, 1896471, 1996957, 2040271, 2440048, 3126495 and 15 more]; LPL [PMID 15910848, 18482975]; MIR23B [PMID 22574221, 34418280]; NNT [PMID 22574221, 23504317]; NR1I3 [PMID 22574221, 32428594]; PC [PMID 22574221, 23504317]; PPARD [PMID 18482975, 29289645]; SLC16A1 [PMID 11785685, 15804185, 22574221, 25719685]; SOD1 [PMID 22574221, 29419416]; SOD2 [PMID 14673156, 15964507, 16619034, 17895890, 18930813, 19265433 and 2 more].
PKM changes the state of ACACA [PMID 18482975]; ADIPOQ [PMID 22574221, 24802182]; AGER [PMID 19833897, 22574221]; ALB [PMID 16313995, 22574221]; APOB [PMID 19489629, 22574221]; APOE [PMID 22574221, 24802182]; AZGP1 [PMID 22574221, 24802182]; BID [PMID 12388107, 19587355, 22574221]; C1R [PMID 22574221, 24802182]; C1S [PMID 22574221, 24802182]; CALU [PMID 22574221, 24802182]; CASP1 [PMID 22574221, 27783111, 35607288, 35961541]; CASP3 [PMID 17309078, 18004065, 22524206, 22574221, 23453443, 24349266 and 9 more]; CASP9 [PMID 22574221, 30431688]; CCL2 [PMID 14673156, 16600694, 17665966, 19158351, 22036992, 22574221 and 3 more]; CCL3 [PMID 22574221, 36416909]; CEACAM1 [PMID 19924377, 22574221]; CEBPA [PMID 22574221, 24376792]; CEBPB [PMID 22574221, 24376792]; CEBPD [PMID 22574221, 24376792]; CFL1 [PMID 22574221, 24802182]; CHD2 [PMID 22574221, 29042441]; COL1A1 [PMID 22574221, 24802182]; COL1A2 [PMID 22574221, 24802182]; COL3A1 [PMID 22574221, 24802182].
PKM changes the state of COL4A2 [PMID 22574221, 24802182]; COL5A1 [PMID 22574221, 24802182]; COL6A1 [PMID 22574221, 24802182]; COL6A2 [PMID 22574221, 24802182]; CTSL [PMID 22574221, 24802182]; CXCL5 [PMID 22574221, 32613381]; CXCL8 [PMID 17665966, 21682256, 22574221, 35264022, 36416909]; DAXX [PMID 14505347, 22574221]; EDN1 [PMID 22574221, 24376792]; EIF4EBP1 [PMID 14673156, 20169165]; ENO1 [PMID 22574221, 24802182]; ENO2 [PMID 22574221, 24802182]; EP300 [PMID 19047049, 22574221, 25192544]; ERBB2 [PMID 18655187, 22574221]; FN1 [PMID 16320596, 21829520, 22574221, 24802182]; GCG [PMID 838844, 22574221]; GH1 [PMID 838844, 22574221]; GHRL [PMID 15998659, 18482975, 22574221, 28834253]; GPT [PMID 22574221, 37586544]; GSDMD [PMID 22574221, 35607288]; GSDME [PMID 34655567]; GSK3B [PMID 17908691]; GSN [PMID 22574221, 24802182]; HBB [PMID 22574221, 25679220, 28911973]; HIBCH [PMID 22574221, 24802182].
PKM changes the state of HIF1A [PMID 22574221, 25192544]; HMGB1 [PMID 19833897, 22574221]; HNF4A [PMID 17992261, 22574221]; HP [PMID 22574221, 24802182]; HSP90AA1 [PMID 18655187, 22574221]; HSP90B1 [PMID 22574221, 24802182]; HSPB1 [PMID 22574221, 24802182]; ICAM1 [PMID 15304054, 22574221]; IL18 [PMID 22574221, 34212273, 34655567, 35607288]; IL1A [PMID 22574221, 23999410]; IL1B [PMID 19861503, 22574221, 26341651, 30031708, 30802477, 31838053 and 5 more]; IL6 [PMID 14766238, 15304054, 15528032, 17665966, 21682256, 22036992 and 9 more]; INS [PMID 838844, 9032110, 10430617, 10967106, 15153144, 15531508 and 23 more]; IRS1 [PMID 10430617, 22574221]; JUN [PMID 19833897, 22574221, 28478229]; KCNMA1 [PMID 21413024, 22574221]; KCNMB1 [PMID 21413024, 22574221]; MAFA [PMID 22574221]; MAP3K5 [PMID 14505347, 22574221]; MMP1 [PMID 22574221]; MMP2 [PMID 22574221, 26179980]; MMP9 [PMID 22574221, 28478229]; MTOR [PMID 22574221]; NAMPT [PMID 22574221, 23536823]; NCOR1 [PMID 22574221, 33930463].
PKM changes the state of NR2F1 [PMID 17992261, 22574221]; PAIP2 [PMID 12820898, 22574221]; PARP1 [PMID 17309078, 22574221, 28478229]; PEBP1 [PMID 22574221, 24802182]; PIK3R1 [PMID 10430617, 22574221]; PPARGC1A [PMID 22574221, 35445903]; PPY [PMID 15998659, 18482975]; PRKAA1 [PMID 18482975]; PRKAA2 [PMID 18482975]; PSMB5 [PMID 22574221, 24802182]; PTGDS [PMID 22574221, 24802182]; PTK2 [PMID 17065336, 17309078, 18973755, 19767878, 19892008, 20224876 and 9 more]; PYY [PMID 15998659, 18482975]; RELA [PMID 19833897, 22574221, 28478229, 33930463]; RPS6 [PMID 14673156, 17908691, 20169165]; RPS6KB1 [PMID 16183647, 19931998, 22574221]; S100A12 [PMID 19833897, 22574221]; S100A8 [PMID 19833897, 22574221]; S100A9 [PMID 22574221, 24802182]; SCX [PMID 22936809]; SELE [PMID 15304054, 22574221]; SERPINE1 [PMID 11681624, 14673156, 16320596, 22574221]; SERPINF1 [PMID 22574221, 24802182]; SHBG [PMID 17992261, 22574221]; SIRT1 [PMID 19047049, 22574221, 22936809, 24451382].
PKM changes the state of SLC16A1 [PMID 22574221, 29851333]; SLC2A5 [PMID 12820898, 22574221]; SOD1 [PMID 12626432, 22574221]; SOD2 [PMID 17309078, 22574221, 24802182]; SRI [PMID 22574221, 33930463]; TAGLN [PMID 22574221, 24802182]; TAS1R1 [PMID 22574221, 33992720]; TAS1R2 [PMID 22574221, 33992720]; TAS1R3 [PMID 22574221, 33992720]; TCF19 [PMID 22574221, 29042441]; TGFB1 [PMID 14673156, 17199790, 19268487, 22574221]; TIMP1 [PMID 22574221, 24802182]; TNF [PMID 11726202, 22574221, 26341651, 30031708, 30802477, 31838053 and 5 more]; TNFRSF11B [PMID 19924377, 22574221]; TP53 [PMID 11602639, 18681908, 34216621]; TXN [PMID 22574221, 24802182]; UCHL3 [PMID 22574221, 24802182]; VCAM1 [PMID 15304054, 22574221]; VEGFA [PMID 12147617, 22574221]; VIM [PMID 22574221, 24802182]; XBP1 [PMID 22574221, 31022492]; XRCC5 [PMID 22574221, 22926048]; XRCC6 [PMID 22574221, 22926048]; YY1 [PMID 22574221, 35445903].
PKM controls consumption of diquat [PMID 14673156]; paraquat [PMID 14673156]; phosphoenolpyruvate [PMID 8967971, 10585400, 25388478].
PKM controls expression of ACTA2 [PMID 25707573]; BIRC5 [PMID 21601561]; CCND1 [PMID 36336208]; CCNE1 [PMID 36336208]; CDH1 [PMID 28284859, 31003765]; CDH2 [PMID 28284859, 31003765]; CTNNB1 [PMID 22245592]; CXCL8 [PMID 24894820]; DDIT3 [PMID 21321189]; DEFB4A [PMID 24894820]; EGLN1 [PMID 22245592]; EP300 [PMID 25707573]; F3 [PMID 20978007]; FBXO32 [PMID 22146233]; FOXO3 [PMID 21713995]; HIF1A [PMID 22245592]; IL1B [PMID 34655567]; LDHA [PMID 31251971, 31724279]; MEG3 [PMID 31003765]; MMP1 [PMID 20426787]; MMP2 [PMID 36336208]; MMP3 [PMID 20426787]; MMP9 [PMID 36336208]; MYC [PMID 22245592]; PDK1 [PMID 31251971, 31724279].
PKM controls expression of SLC2A1 [PMID 31251971, 31724279]; SNAI1 [PMID 28284859]; STAT3 [PMID 28284859]; VIM [PMID 28284859, 31003765].
PKM controls production of Lactic Acid [PMID 22574221]; NADP [PMID 16628003]; superoxide [PMID 14673156]; triglyceride [PMID 18482975].
PKM has its expression controlled by AHR [PMID 28284859, 31251971]; ATF4 [PMID 32569804, 36640941]; ATG4B; CTNNBIP1 [PMID 34900531]; DDIT4 [PMID 21601561]; FGF2 [PMID 37664457]; G3BP1 [PMID 35945655]; HIF1A [PMID 9436976, 14645546, 30448556]; HMGA2 [PMID 34481905]; IL15 [PMID 27129235]; INS [PMID 28628672]; MEG3 [PMID 31003765]; MTOR; NOG [PMID 27188386]; SIRT1 [PMID 25943029]; STK11 [PMID 34216621].
PKM has its state changed by AGL [PMID 23086999, 24700805]; AHR [PMID 8738555, 23086999]; ALDH2 [PMID 25263579, 27978618]; APP [PMID 17964426, 27978618]; AQP7 [PMID 11972053, 32406909]; AQP9 [PMID 11972053, 19341753, 32406909]; AS3MT [PMID 28537708, 32406909]; ATOX1 [PMID 15359738, 32278528]; ATP7A [PMID 11350187, 14985339, 15359738, 15467011, 15923132, 21336677 and 5 more]; ATP7B [PMID 15359738, 16549536, 24368744, 24522273, 32278528]; BGN [PMID 27978618, 35234341]; CLDN3 [PMID 15359738, 23053666]; CLDN4 [PMID 15359738, 23053666]; CP [PMID 12572680, 27978618]; CTSL [PMID 23968587, 32406909]; CXCL8 [PMID 25435355, 28238931]; DEK [PMID 23086999, 28558019]; ESR1 [PMID 23086999, 31520823]; FAM66C [PMID 23086999, 34418280]; FGF21 [PMID 15902306, 23086999]; FLOT1 [PMID 22669515, 25895662]; FLOT2 [PMID 22669515, 25895662]; G3BP1 [PMID 23086999, 35945655]; GSTO1 [PMID 16930657, 32406909]; HNF1B [PMID 23086999, 32623698].
PKM has its state changed by HSPA1A [PMID 25435355, 31730894]; IGF1 [PMID 23086999, 29330302]; INS [PMID 3511099, 7956951, 8725009, 8895337, 9589670, 11162573 and 20 more]; KCND2 [PMID 23086999, 34418280]; LPL [PMID 20628023, 23086999]; MIR23B [PMID 23086999, 34418280]; MTHFR [PMID 15359738, 24583748]; NAT2 [PMID 23086999]; NR0B2 [PMID 22062806, 23086999]; NR1I2 [PMID 23086999, 24204015, 26616219]; NUPR1 [PMID 16822955, 23086999]; OGA; OTUB1 [PMID 27978618, 35234341]; PNP [PMID 12928150, 19248796, 32406909]; PON2 [PMID 16185677, 23086999]; PPARA [PMID 20404010, 23086999]; PPARG [PMID 23086999, 32623698]; RBP4 [PMID 23086999, 31228551]; RETN [PMID 14671216, 23086999]; RNASEL [PMID 23086999, 24651439]; SCO1 [PMID 15359738, 21563821]; SCO2 [PMID 15359738, 21563821, 23345593]; SELENBP1 [PMID 15359738, 23720494]; SGK2 [PMID 23086999, 24204015]; SLC2A1 [PMID 21265952, 23086999, 23615963].
PKM has its state changed by SLC31A1 [PMID 15359738, 25594011, 32278528]; SLC31A2 [PMID 15359738, 24522273]; SLC5A1 [PMID 23086999, 23927891]; SLC7A11 [PMID 27978618, 35234341]; SLCO1B1 [PMID 16479312, 32406909]; SMIM1 [PMID 15359738, 23720494]; TNF [PMID 7956951, 20943792, 23086999]; TSC2 [PMID 32078667]; YWHAZ [PMID 23086999, 35945655].
PKM is affected by (E)-4-oxonon-2-enal [PMID 27978618]; (R)-adrenaline [PMID 36423730]; 1,1'-azobis(N,N-dimethylformamide) [PMID 16183647]; 1,1,1-Trichloro-2-(o-chlorophenyl)-2-(p-chlorophenyl)ethane [PMID 19371625]; 1,4-benzoquinone [PMID 30448556]; 1-chloro-2,4-dinitrobenzene [PMID 29267982]; 14-Deoxy-11,12-didehydroandrographolide [PMID 22101062]; 17beta-estradiol [PMID 16024245, 16033851, 32078667]; 17beta-hydroxy-17-methylestra-4,9,11-trien-3-one [PMID 17220478]; 2,2',4,4',5,5'-hexachlorobiphenyl [PMID 30821169]; 2,3',4,4',5-Pentachlorobiphenyl [PMID 30821169, 31251971]; 2,3,7,8-tetrachlorodibenzodioxine [PMID 23152189]; 2,4-dibromophenyl 2,4,6-tribromophenyl ether [PMID 31675489]; 2-(2-amino-3-methoxyphenyl)chromen-4-one [PMID 31724279, 32078667]; 2-deoxy-D-glucose [PMID 35945655]; 3,3',4,4',5-pentachlorobiphenyl [PMID 28284859, 30821169]; 3-isobutyl-1-methyl-7H-xanthine [PMID 28628672]; 3-methyladenine [PMID 32569804, 34481905, 36336208]; 4,4'-sulfonyldiphenol [PMID 34186270]; 4-chlorobiphenyl [PMID 25417049]; 4-hydroxynon-2-enal [PMID 27978618]; 4-phenylbutyric acid [PMID 32569804, 36473502]; 5-Hydroxyflavone [PMID 25388478]; 5-aza-2'-deoxycytidine [PMID 17630775]; 5-azacytidine [PMID 20823114].
PKM is affected by 6-Hydroxyflavone [PMID 25388478]; 6-chloro-2,3,4,9-tetrahydro-1H-carbazole-1-carboxamide [PMID 20426787, 21163946, 21212096, 21593185, 22146233, 22447223 and 17 more]; 7-hydroxyflavone [PMID 25388478]; 9-cis-retinoic acid [PMID 28886987]; AICA ribonucleotide [PMID 19625624]; ATP [PMID 34216621]; Arsenic; Arsenic Trioxide [PMID 15894607, 25419056, 31003765]; Bardoxolone methyl [PMID 35929395]; Bisphenol B [PMID 34186270]; CAY10591 [PMID 34520103]; CCCP [PMID 34481905]; CGP 52608 [PMID 28238834]; CH-223191 [PMID 23152189]; Copper; DDT [PMID 31724279]; Delta(9)-tetrahydrocannabinol [PMID 18163980]; Enterolactone [PMID 19167446]; FR900359 [PMID 37730182]; Fusaric acid [PMID 31654802]; Galactose [PMID 31654802]; Glucose [PMID 23086999, 31654802, 32078667]; Lactic Acid [PMID 36336208]; N(alpha)-methyl-L-tryptophan [PMID 31054353]; N-acetyl-L-cysteine [PMID 28284859, 30821169, 31251971, 31724279].
PKM is affected by N-methyl-4-phenylpyridinium [PMID 22776087, 24675778]; NAD [PMID 25536389]; Resveratrol [PMID 15749705, 17041012, 17103016, 17112576, 17327447, 17452443 and 66 more]; SAICAR; Selenium [PMID 19244175]; Temsirolimus [PMID 16033649, 16954435]; Vitamin E [PMID 19244175]; Yessotoxin [PMID 30679557]; Zinc deficiency [PMID 15984569]; acrolein [PMID 32699268]; aflatoxin B1 [PMID 22100608, 27153756]; all-trans-retinoic acid [PMID 15894607, 17218384, 28886987, 33167477]; alpha-naphthoflavone [PMID 23152189]; alpha-pinene [PMID 32699268]; ampicillin [PMID 21632981]; androst-4-ene-3,17-dione [PMID 16033851]; apigenin [PMID 25388478]; aristolochic acid A [PMID 33212167]; arsenite(3-) [PMID 32406909]; artenimol; atrazine [PMID 22378314]; baicalein [PMID 25388478]; baicalin [PMID 25388478]; benzamide [PMID 19616958]; benzo[a]pyrene [PMID 19770486, 25435355, 32234424, 32417428].
PKM is affected by benzo[a]pyrene diol epoxide I [PMID 20018196]; bis(2-ethylhexyl) phthalate [PMID 30284816, 31163220]; bisphenol A [PMID 12075121, 19371625, 25181051, 26063408, 28628672, 30903817 and 5 more]; bisphenol F [PMID 28628672, 34147605, 34186270]; bruceine D [PMID 34900531]; butein [PMID 17327447]; cadmium atom [PMID 34481905, 36336208]; cadmium dichloride [PMID 24527689, 24980261]; caffeine [PMID 21081844, 35688186]; chloromethylisothiazolinone [PMID 29267982]; cinnamaldehyde [PMID 29267982]; cisplatin [PMID 24980261]; cobalt dichloride [PMID 19376846]; coumarin [PMID 35688186]; coumestrol [PMID 19167446]; crocidolite asbestos [PMID 29553831]; curcumin [PMID 36640941]; cyclosporin A [PMID 21163907, 21632981, 24980261, 25562108, 27989131]; dexamethasone [PMID 28628672]; dichloroacetic acid [PMID 31654802]; dicrotophos [PMID 28302478]; diosmetin [PMID 25388478]; dioxygen [PMID 26087400, 27129235, 34900531]; dopamine [PMID 24675778]; dorsomorphin [PMID 27188386].
PKM is affected by doxorubicin [PMID 29803840]; enzyme activator [PMID 25707573]; enzyme inhibitor [PMID 23301498]; everolimus [PMID 16033851, 16951235, 19549709, 20890178, 21622721]; flavone [PMID 25388478]; flavonol [PMID 25388478]; fulvestrant [PMID 28284859, 32078667]; geraniol [PMID 22200837]; hexadecanoic acid [PMID 25943029, 27133527]; hydrogen peroxide [PMID 23178681, 34581912]; indometacin [PMID 28628672]; isonicotinamide [PMID 21745208]; isoquinoline-1,5-diol [PMID 25517228]; ivermectin [PMID 32959892]; letrozole [PMID 16033851]; luteolin [PMID 25388478]; luzindole [PMID 25159133]; mancozeb [PMID 21251949]; maneb [PMID 21251949]; melatonin [PMID 19054297]; mercury dichloride [PMID 24980261]; methylmercury chloride [PMID 28001369]; metiram [PMID 21251949]; myricetin [PMID 22245592]; niclosamide [PMID 22576131].
PKM is affected by nicotinamide [PMID 16366736, 17103016, 17452443, 18420994, 18681908, 19071085 and 26 more]; ochratoxin A [PMID 32835834]; oleic acid [PMID 25536389]; ozone [PMID 32699268]; panobinostat [PMID 26272509, 27188386]; perfluorooctane-1-sulfonic acid [PMID 27153767]; pesticide [PMID 28396702]; phenylarsine oxide [PMID 16183647]; phenylmercury acetate [PMID 26272509, 27188386]; polychlorobiphenyl [PMID 21334430]; potassium dichromate [PMID 20332019, 32569804, 36473502]; quartz [PMID 27917503]; quercetin [PMID 14750173, 15221776, 21632981, 22245592, 35945655]; ribonucleotide; ridaforolimus [PMID 32949624]; sarpogrelate [PMID 27133527]; scutellarin [PMID 25388478]; serotonin [PMID 27133527]; silicon dioxide [PMID 25895662, 27917503]; sirolimus [PMID 11602639, 15050414, 15782132, 15806154, 16283513, 17510244 and 18 more]; sirtinol [PMID 16302818, 17041012, 17652729, 18681908, 19288225, 20370652 and 12 more]; sodium arsenite [PMID 17450228, 28595984, 34032870, 35314868, 37956786]; sorafenib [PMID 21601561, 23036488]; splitomicin [PMID 18482975, 20978007, 23525482]; sulindac sulfide [PMID 16184548].
PKM is affected by sunitinib [PMID 31533062]; tamoxifen [PMID 19931998]; tanespimycin [PMID 31370342]; tangeretin [PMID 25388478]; temozolomide [PMID 31758290]; thapsigargin [PMID 22378314]; torkinib [PMID 21322566, 23440206, 30679557, 32512069]; trichostatin A [PMID 24935251, 26272509, 27188386]; triclosan [PMID 30510588]; triphenyltin analog [PMID 31634547]; tunicamycin [PMID 22378314, 36473502]; ubiquinone-0 [PMID 36847822]; valproic acid [PMID 23179753, 24383497, 24935251, 26272509, 27188386, 28001369]; volatile organic compound [PMID 32699268]; vorinostat [PMID 26272509, 27188386]; wogonin [PMID 25388478].
PKM is in a complex with G3BP1; NDRG1; RORA.